Transfer of a fatty acid residue: reactions of human microbiome metabolites

Source: MiMeDB, the Microbial Metabolites Database

Reactions (main precursor => main product):
(2-N,3-O-bis(3-Hydroxytetradecanoyl)-4-O-phosphono-beta-D-glucosaminyl)-(1->6)-(2-N,3-O-bis(3-hydroxytetradecanoyl)-beta-D-glucosaminyl phosphate) => Lipid IVb; enzyme: Lipid A palmitoyltransferase PagP; found in 64 microbes, among them Yersinia enterocolitica, Legionella pneumophila, Klebsiella pneumoniae, Cronobacter sakazakii, Citrobacter koseri, Serratia proteamaculans, pseudotuberculosis, tasmaniensis, Proteus mirabilis, Salmonella enterica, Laribacter hongkongensis, Dickeya dadantii, Dickeya zeae, Pectobacterium carotovorum, asymbiotica, Cronobacter turicensis, pyrifoliae, wasabiae, Edwardsiella tarda, Shigella flexneri, dadantii, Erwinia pyrifoliae, Citrobacter rodentium, Legionella longbeachae, Pantoea ananatis, Erwinia amylovora, amylovora, pestis, Enterobacter cloacae, Escherichia coli, cloacae, Bordetella pertussis, Yersinia pestis, Methylobacillus flagellatus, Sodalis glossinidius, Shigella boydii, Pectobacterium atrosepticum, Photorhabdus luminescens, Bordetella parapertussis, Bordetella bronchiseptica; source RHEA
Lipid IIA => lipid IIB; enzyme: Lipid A palmitoyltransferase PagP; found in 64 microbes, among them Yersinia enterocolitica, Legionella pneumophila, Klebsiella pneumoniae, Cronobacter sakazakii, Citrobacter koseri, Serratia proteamaculans, pseudotuberculosis, tasmaniensis, Proteus mirabilis, Salmonella enterica, Laribacter hongkongensis, Dickeya dadantii, Dickeya zeae, Pectobacterium carotovorum, asymbiotica, Cronobacter turicensis, pyrifoliae, wasabiae, Edwardsiella tarda, Shigella flexneri, dadantii, Erwinia pyrifoliae, Citrobacter rodentium, Legionella longbeachae, Pantoea ananatis, Erwinia amylovora, amylovora, pestis, Enterobacter cloacae, Escherichia coli, cloacae, Bordetella pertussis, Yersinia pestis, Methylobacillus flagellatus, Sodalis glossinidius, Shigella boydii, Pectobacterium atrosepticum, Photorhabdus luminescens, Bordetella parapertussis, Bordetella bronchiseptica; source RHEA